Organism: Homo sapiens
Source: CORUM
Cell line: 293T-REx cells
Purification: cosedimentation through density gradient; tandem affinity purification
Reference: PMID 22325352

Subunits (11):
- RING1 (ring finger protein 1): E3 ubiquitin-protein ligase RING1
- PHC3 (polyhomeotic homolog 3): Polyhomeotic-like protein 3
- CBX6 (chromobox 6): Chromobox protein homolog 6
- PHC1 (polyhomeotic homolog 1): Polyhomeotic-like protein 1
- CBX4 (chromobox 4): E3 SUMO-protein ligase CBX4
- BMI1 (BMI1 proto-oncogene, polycomb ring finger): Polycomb complex protein BMI-1
- PHC2 (polyhomeotic homolog 2): Polyhomeotic-like protein 2
- CBX2 (chromobox 2): Chromobox protein homolog 2
- CBX8 (chromobox 8): Chromobox protein homolog 8
- RNF2 (ring finger protein 2): E3 ubiquitin-protein ligase RING2
- SCMH1 (Scm polycomb group protein homolog 1): Polycomb protein SCMH1

Complex: PRC1.4c complex
PCGF4 target genes were enriched for Gene Ontology terms related with translation and metabolism.
Functions: regulation of DNA-templated transcription; PRC1 complex
